A drug

Properties:
Formula: C12H11N3
Exact mass: 197.0953
Mol weight: 197.24

Efficacy:
Vasodilator (cerebral)

The drug described above: Mefenidil (USAN)
KEGG drug D04891

Comment:
Chemical structure group: DG02894

Cross-references:
CAS: 58261-91-9
PubChem: 47206655
LigandBox: D04891
NIKKAJI: J22.662I
